# Glutamate decarboxylase 1 (GAD1, UniProt Q99259)

Organism: Homo sapiens
Cofactors: Pyridoxal 5'-phosphate
EC: 4.1.1.15
Copies in the complex: 2

## Reactions catalysed
L-Aspartic acid => β-Alanine + Carbon dioxide
L-Glutamic acid <=> γ-Aminobutyric acid + Carbon dioxide
3-Sulfinoalanine => Hypotaurine + Carbon dioxide
Cysteic acid => Taurine + Carbon dioxide
L-Glutamic acid => γ-Aminobutyric acid + Carbon dioxide

## Function
Catalyzes the production of GABA.